NLRP3 Inflammasome: Key Mediator of Neuroinflammation in Murine Japanese Encephalitis
NLRP3 Inflammasome: Key Mediator of Neuroinflammation in Murine Japanese Encephalitis. Deepak Kumar Kaushik, et al. PLoS One. 2012;7(2):e32270. PMC3290554, F8

NLRP3 is the key PRR involved in the identification of JEV intracellularly in a microglia. The NLRP3 interacts with an adaptor molecule, ASC and recruits pro-caspase-1 forming a biochemical complex termed as inflammasome. In response to JEV, NLRP3 cleaves pro-caspase-1 into its active form, caspase-1. Caspase-1 then cleaves the inactive pro-forms of IL-1β and IL-18 to their mature forms which are then secreted out. ROS and K+ efflux are the host derived danger signals that are critical for the formation of NLRP3 biochemical complex during JEV infection.

Possible Homo sapiens genes, matched automatically to the figure's text: PYCARD, IL18, NLRP3, IL1B
